Congenital dyserythropoietic anemia, type II
Organism: Homo sapiens
Source: DisGeNet, disease

Members (4):
1. CDAN1, CDIN1, KLF1, SEC23B